UDP-glucuronosyltransferase 1-10 (UGT1A10, UniProt Q9HAW8)

Organism: Homo sapiens
EC: 2.4.1.17

Function:
UDPGT is of major importance in the conjugation and subsequent elimination of potentially toxic xenobiotics and endogenous compounds.

Reactions catalysed:
Ibuprofen + Uridine diphosphate glucuronic acid => Ibuprofen glucuronide + Uridine 5'-diphosphate
3-Hydroxynevirapine + Uridine diphosphate glucuronic acid => 3-Hydroxynevirapine glucuronide + Uridine 5'-diphosphate
8-Hydroxynevirapine + Uridine diphosphate glucuronic acid => 8-Hydroxynevirapine glucuronide + Uridine 5'-diphosphate
2-Hydroxynevirapine + Uridine diphosphate glucuronic acid => 2-Hydroxynevirapine glucuronide + Uridine 5'-diphosphate
12-Hydroxynevirapine + Uridine diphosphate glucuronic acid => 12-Hydroxynevirapine glucuronide + Uridine 5'-diphosphate
Mycophenolic acid + Uridine diphosphate glucuronic acid => Mycophenolic acid glucuronide + Uridine 5'-diphosphate
Carboxycelecoxib + Uridine diphosphate glucuronic acid => Celecoxib glucuronide + Uridine 5'-diphosphate
4-Hydroxytamoxifen + Uridine diphosphate glucuronic acid => 4-Hydroxytamoxifen-O-glucuronide + Uridine 5'-diphosphate
Endoxifen + Uridine diphosphate glucuronic acid => Endoxifen O-glucuronide + Uridine 5'-diphosphate
SN-38 + Uridine diphosphate glucuronic acid => SN-38 Glucuronide + Uridine 5'-diphosphate
Valproic acid + Uridine diphosphate glucuronic acid => Valproic acid glucuronide + Uridine 5'-diphosphate